leucine methyl ester
Mus musculus, Comparative Toxicogenomics Database, MeSH C030365

Effects on cell and tissue processes:
- leucine methyl ester results in increased cell death, in Embryo, Mammalian, Mesencephalon, Microglia, Cells, Cultured (PMID 29568078)
- leucine methyl ester inhibits the reaction [[Paraquat co-treated with Maneb] results in increased neuron death], in Embryo, Mammalian, Mesencephalon, Neuroglia, Cells, Cultured (PMID 29568078)
